# GguR regulon

Organism: Acidovorax sp. JS42
Source: RegPrecise 3
Regulator type: Transcription factor
Size: 10 genes in 3 operons
Method: comparative genomics reconstruction; positions are relative to the first gene's start codon

Regulated operons:
Operon gguR
  Site: ATGTTGTCTGATAACGT at -39 (score 5.3)
  gguR (Ajs_1995): Predicted D-glucarate or D-galactorate utilization regulator, GntR family
Operon gudD2-tctC2-garD-uxuL2
  Site: ACGTTATCAGACAACAT at -74 (score 5.3)
  gudD2 (Ajs_1996): Glucarate dehydratase (EC 4.2.1.40)
  tctC2 (Ajs_1997): Tripartite tricarboxylate transporter family receptor, putative transporter for uronates
  garD (Ajs_1998): D-galactarate dehydratase (EC 4.2.1.42)
  uxuL2 (Ajs_1999): Predicted glucuronolactone/galactarolactone lactonase
Operon tctC1-kdgD-tctC3-serA-gudD
  Sites: ATGTTGTACGATGACGT at -51 (score 5.1); ACGATGACGTATAACTT at -44 (score 4.3)
  tctC1 (Ajs_1994): Tripartite tricarboxylate transporter family receptor, putative transporter for uronates
  kdgD (Ajs_1993): 5-dehydro-4-deoxyglucarate dehydratase (EC 4.2.1.41)
  tctC3 (Ajs_1992): Tripartite tricarboxylate transporter family receptor, putative transporter for uronates
  serA (Ajs_1991): D-3-phosphoglycerate dehydrogenase (EC 1.1.1.95)
  gudD (Ajs_1990): Glucarate dehydratase (EC 4.2.1.40)

Biological process: Glucarate utilization; Galactarate utilization; Galacturonate utilization; Glucuronate utilization
Regulator family: GntR/Others
Regulator locus tag: Ajs_1995
Regulog: GguR - Comamonadaceae
